The Voltage-gated Proton Channel (VPC) Family (TC 1.A.51)
=========================================================

Transporter Classification Database family. Class 1: Channels/Pores; subclass 1.A: α-Type Channels. Superfamily: VIC Superfamily.

Voltage-gated ion channels of the VIC family (1.A.1) consist of four 6 TMS domains. TMSs 1-4 in the 4 subunits or domains constitute the voltage sensor while TMSs 5 and 6 comprise the ion channel (Nelson et al., 1999). Proteins consisting only of the sensor domain (TMSs 1-4) have been identified. Sasaki et al. (2006) identified the mouse RIKEN cDNA 0610039P13 in the GenBank database as such a 4 TMS protein and named it mouse voltage sensor domain-only protein (mVSOP). They showed it is a voltage-gated proton channel. Similarly, Ramsey et al. (2006) identified a human gene called Hv1 as a voltage-gated proton channel. The latter group had previously identified an ascidian voltage-sensing domain homologous to those in VIC family members, that gates (regulates) the associated phosphatase activity rather than a channel activity. Purified Hv channels, free of all other proteins, by themselves, catalyze H+ fluxes (Lee et al., 2009). Hv1 most likely forms an internal water wire for selective proton transfer, and interactions between water molecules and S4 arginines may underlie coupling between voltage- and pH-gradient sensing (Ramsey et al. 2010). It also responds to mechanical stress (Pathak et al. 2016). The S4 segment of these channels transits between three major conformational states, and only the transitions between the inward and outward conformations are highly dependent on voltage and pH (Han et al. 2022). Arachidonic acid reverses cholesterol and zinc inhibition of human voltage-gated proton channels (Han et al. 2023). Proton efflux serves to increase pHi, decrease pHo, control the membrane potential and/or influence action potentials (DeCoursey 2024).

The mouse and human VPC proteins are >90% identical. Hv1 is activated at depolarizing voltages, sensitive to the transmembrane pH gradient, H+-selective, and Zn2+-sensitive. Three arg residues in S4 regulate channel gating, and two his residues are required for extracellular inhibition by Zn2+. Hv1 is present in phagocytic leukocytes and is required for the oxidative burst that underlies microbial killing via the gp91phox phagocyte NADPH oxidase associated cytochrome b558 (CytB) family (TC #1.A.20). This argues against the contested claim that gp91phox is itself (or contains) H+ channel activity. The human voltage gated Hv1 is a homodimer (Lee et al., 2008) with two pores and gates (Tombola et al., 2008). The dimer interface corresponds to the interface between the voltage sensor and pore in Kv channels (Lee et al., 2008; DeCoursey, 2008). The monomer is probably also functional (Koch et al., 2008; Tombola et al., 2008). A novel Hv1 inhibitor reveals a new mechanism of inhibition of a voltage-sensing domain (Zhao et al. 2021).

Homologues of VPCs are found in ascidians, zebrafish, Xenopus and mammals (Sasaki et al., 2006). While TMSs 2 and 3 contain well-conserved negatively charged residues, TMS4 contains positively charged residues. These charged residues presumably confer upon these transmembrane proteins both their H+ channel activities and their voltage sensor capacities. Of the VIC family members, these proteins show greatest sequence similarity with the voltage sensors of voltage-gated Na+ channels. Because they lack the channel domain (TMSs 5 and 6) of VIC family members, the VPC family is considered distinct from the VIC family. However, it can be considered to be in the VIC superfamily.

Voltage-gated ion channels derive their voltage sensitivity from the movement of specific charged residues in response to a change in transmembrane potential. Several studies on mechanisms of voltage sensing in ion channels support the idea that these gating charges move through a well-defined permeation pathway. This gating pathway in a voltage-gated ion channel can also be mutated to transport free cations, including protons (Chanda and Bezanilla, 2008). The discovery of proton channels homologous to voltage-sensing domains suggests that the same gating pathway is used by voltage-dependent proton transporters. Several biological proton-selective ion channels exist (DeCoursey 2023). Some open at positive or negative membrane potentials, others open at low or high pH, and some are light activated. The review by DeCoursey 2023 focuses on common features that result from the unique properties of protons.

The Hv1 channel of humans (1.A.51.1.2) contains a voltage-sensing domain (VSD), similar to those of voltage-gated sodium, potassium and calcium channels. The pore domain of these other channels, which forms a central pore at the interface of the four subunits, is missing in Hv1. Tombola et al. 2009 review efforts to understand the structural organization of Hv1 channels. They discuss the relationship between the gating of Hv1 and the gating of ion-conducting pores recently discovered in the VSDs of mutant voltage-gated potassium and sodium channels. Flagellar Hv1-dependent proton conductance in human sperm is activated by membrane depolarization, an alkaline extracellular environment, endocannabinoid anandamide, and removal of extracellular zinc, a potent Hv1 blocker. Hv1 allows only outward transport of protons and is therefore dedicated to inducing intracellular alkalinization and activating spermatozoa (Lishko et al. 2010).

Voltage-gated proton channels are designed to extrude large quantities of cytosolic acid in response to depolarising voltages. The discovery of the Hvcn1 gene and the generation of mice lacking the channel molecule have confirmed several postulated functions of proton channels in leukocytes. In neutrophils and macrophages, proton channels are required for high-level production of superoxide anions by the phagocytic NADPH oxidase, a bactericidal enzyme essential for host defence against infections. In B lymphocytes, proton channels are required for low-level production of superoxide that boosts the production of antibodies. Proton channels sustain the activity of immune cells in several ways. By extruding excess cytosolic acid, proton channels prevent deleterious acidification of the cytosol and at the same time deliver protons required for chemical conversion of the superoxide secreted by membrane oxidases. By moving positive charges across membranes, proton channels limit the depolarisation of the plasma membrane, promoting the electrogenic activity of NADPH oxidases and the entry of calcium ions into cells. Acid extrusion by proton channels is not restricted to leukocytes but also mediates the intracellular alkalinisation required for the activation of spermatozoids. Proton channels are therefore multitalented channels that control male fertility as well as our innate and adaptive immunity (Demaurex & El Chemaly et al., 2010).

Voltage-gated proton (Hv) channels play an essential role in phagocytic cells by generating a hyperpolarizing proton current that electrically compensates for the depolarizing current generated by the NADPH oxidase during the respiratory burst, thereby ensuring a sustained production of reactive oxygen species by the NADPH oxidase in phagocytes to neutralize engulfed bacteria. Neutralizations of three charged residues in the fourth transmembrane domain, S4, reduce the voltage dependence of activation (Gonzalez et al. 2013). The middle S4 charged residue moves from a position accessible from the cytosolic solution to a position accessible from the extracellular solution, suggesting that this residue moves across most of the membrane electric field during voltage activation. The charge movement of these three S4 charges accounts for almost all of the measured gating charge in Hv channels (Gonzalez et al. 2013).

Hv assembles as a dimeric channel, and the two transmembrane channel domains function cooperatively, mediated by the coiled-coil assembly domain in the cytoplasmic C terminus. A picture of the dimer configuration based on the analyses of interactions among the two voltage sensor domains (VSDs) and a coiled-coil domain has been presented (Fujiwara et al. 2014). The two S4 helices are probably situated closely in the dimeric channel. Continuous helices stretching from the transmembrane to the cytoplasmic region in the dimeric interface may regulate channel activation in the Hv dimer. The voltage sensing domain (VSD) of the voltage-gated proton channel, Hv1, mediates a H+-selective conductance that is coordinately controlled by the membrane potential (V) and the transmembrane pH gradient (ΔpH) (Villalba-Galea 2014). Allosteric control of Hv1 channel opening by ΔpH (V-ΔpH coupling) is manifested by a characteristic shift of approximately 40 mV per ΔpH unit in the activation. To understand the mechanism for V-ΔpH coupling in Hv1, H+ current kinetics of activation and deactivation in excised membrane patches were analyzed as a function of the membrane potential and the pH in the intracellular side of the membrane (pHI) (Villalba-Galea 2014). Opening of the Hv1 channel is preceded by a voltage-independent transition. For Hv1, the VSD functions as both the voltage sensor and the conduction pathway, suggesting that the voltage independent transition is intrinsic to the voltage-sensing domain.

The voltage-gated proton channel Hv1 plays a critical role in the fast proton translocation that underlies a wide range of physiological functions, including the phagocytic respiratory burst, sperm motility, apoptosis, and metastatic cancer. Both voltage activation and proton conduction are carried out by a voltage-sensing domain (VSD) with strong similarity to canonical VSDs in voltage- dependent cation channels and enzymes (Li et al. 2015).

Hv1 is a dimer of two voltage-sensing domains (VSDs), each containing a pore pathway, a voltage sensor (S4), and a gate (S1), forming its own ion channel (Mony et al. 2020). Opening of the two channels in the dimer is cooperative. Part of the cooperativity is due to association between coiled-coil domains that extend intracellularly from the S4s. Interactions between the transmembrane portions of the subunits may also contribute. Using functional analysis of a mutagenesis scan, biochemistry, and modeling, Mony et al. 2020 found that the subunits form a dimer interface along the entire length of S1, and also have intersubunit contacts between S1 and S4. These interactions exert a strong effect on gating, in particular on the stability of the open state. These results suggest that gating in Hv1 is tuned by extensive VSD-VSD interactions between the gates and voltage sensors of the dimeric channel.

The generalized transport reaction catalyzed by members of the VPC family is:

H+ (in) → H+ (out)